Carbapenem biosynthesis in Corynebacterium striatum
Subsystem of iCstr1197FB23 (BioModels MODEL2304270003), a genome-scale metabolic model of Corynebacterium striatum. It holds 4 reactions and 4 genes.

- CoA + H2O -> 2 H+ + Pantetheine 4'-phosphate + Adenosine 3',5'-bisphosphate in the default. Acyl Carrier Protein Synthase (EC 3.6.1.-), encoded by I6J27_01865.
- ATP + L-Glutamate -> ADP + L-Glutamate 5-phosphate in the default. Glutamate 5-kinase (EC 2.7.2.11), encoded by I6J27_06300.
- L-Glutamate 5-phosphate + H+ + NADPH -> L-Glutamate 5-semialdehyde + NADP+ + Phosphate in the default. Glutamate-5-semialdehyde dehydrogenase (EC 1.2.1.41), encoded by I6J27_06350.
- FAD + L-Proline -> 1-Pyrroline-5-carboxylate + FADH2 + 3 H+ in the default. Proline dehydrogenase (EC 1.5.-.-, 1.5.99.8), encoded by I6J27_04540.

Genes: I6J27_01865, I6J27_06350, I6J27_06300, I6J27_04540